MNXR119011: proline dehydrogenase

Reaction: (S)-1-pyrroline-5-carboxylate + an electron-transfer quinol + H(+) = L-proline + an electron-transfer quinone
Mass and charge balanced.
EC numbers: 1.5.5.2 (proline dehydrogenase)

The same reaction in each source database:
- MetaCyc RXN-14903: an electron-transfer quinone + L-proline => an electron-transfer quinol + H+ + (S)-1-pyrroline-5-carboxylate
- ModelSEED rxn41295: L-Proline + ETR-Quinones = H+ + 1-Pyrroline-5-carboxylate + ETR-Quinols
